mRNA (cpd11462) in ModelSEED biochemistry

Formed in:
- 0.7706 ATP + 0.9496 GTP + 0.5853 CTP + 0.6331 UTP <=> 2.9386 PPi + mRNA (rxn05295)
- 0.62 ATP + 0.222 GTP + 0.299 CTP + 0.259 UTP <=> 0.4 ADP + 0.4 Phosphate + PPi + 0.319 mRNA (rxn12361)